SEED subsystem: Branched-Chain Amino Acid Biosynthesis

-----------Variant Codes:-----------------

1 - if isoleucine can be synthesized
2 - if valine can be synthesized
4 - if leucine can be synthesized

Thus, 7 means they all can be made, 3 means just isoleucine and valine, etc.

8 - valine, leucine, and isoleucine biosynthesis with Alternate isoleucine biosynthesis pathway

Literature:
Isoleucine biosynthesis in Leptospira interrogans serotype lai strain 56601 proceeds via a threonine-independent pathway. Xu H Journal of bacteriology 2004 Aug, PMID 15292141
NADH/NADPH bi-cofactor-utilizing and thermoactive ketol-acid reductoisomerase from Sulfolobus acidocaldarius. Chen CY Scientific reports 2018 May 8, PMID 29739976
Elucidation of an alternate isoleucine biosynthesis pathway in Geobacter sulfurreducens. Risso C Journal of bacteriology 2008 Apr, PMID 18245290
Web linksNADH&NADPH bi-cofactor-utilizing and thermoactive ketol-acid reductoisomerase from Sulfolobus acidocaldarius